Text mining of the figure suggests these Homo sapiens genes: MTR, AHCY, BHMT, CBS

Caption: Schematic showing methionine metabolism reactions. The metabolites methionine, SAM, SAH, homocysteine, cystathionine, choline, and betaine were measured by LC-MS/MS. The neuronal mitochondrial metabolite NAA, a marker of neuronal respiratory capacity, was also measured in this study by HPLC. In the methionine cycle, the essential amino acid methionine is converted to SAM by MAT. Upon donating a methyl group, SAM is converted to SAH. SAH is converted to homocysteine by SAH hydrolase (AHCY). Homocysteine is then remethylated to methionine by the B12-dependent enzyme MTR with the methyl group transferred from folate-derived 5-methyltetrahydrofolate (5-MTHF) to B12 (cobalamin) to homocysteine. Betaine can be supplied in the diet or through the oxidation of choline in mitochondria. BHMT catalyzes the conversion of homocysteine to methionine with betaine as the methyl donor. Methylation of histones is catalyzed by histone methyltransferases (HMTs), which transfer a methyl group from SAM to amino acids on histone amino-terminal tails. The methionine cycle is linked to GSH production through the transulfuration pathway. The first step in this pathway is catalyzed by CBS with vitamin B6 as a cofactor. GSH is involved in maintaining redox homeostasis in cells. THF, Tetrahydrofolate; GSSG, oxidized glutathione; CBS, cystathionine-β-synthase; MTR, methionine synthase; MAT, methionine adenosyl transferase.
Paper: Changes in Methionine Metabolism and Histone H3 Trimethylation Are Linked to Mitochondrial Defects in Multiple Sclerosis. Naveen Kumar Singhal, et al. J Neurosci. 2015 Nov 11;35(45):15170-15186. PMC6605362, F1
Pathway figure: Schematic showing methionine metabolism reactions
